Drug group: UGT inhibitor
KEGG drug group DG03251

[Class]
Metabolizing enzyme inhibitor

[Members]
Isavuconazonium
D10644  Isavuconazonium (USAN)
D10643  Isavuconazonium sulfate (JAN/USAN)  <JP/US>
